AGRP
Type: protein
Organism: Homo sapiens
Identifier: O00253
Protein name: Agouti-related protein

Curated causal relations that act on it:
FOXO1 (Forkhead box protein O1) increases the expression of AGRP by transcriptional regulation (indirect).
  Evidence (PMID 28270795; Homo sapiens): Foxo1 (when activated) stimulates the transcription of AgRP and NPY, but suppresses the transcription of POMC; thereby antagonizing the transcriptional action of STAT3 in these hypothalamic subpopulations.

LEPR (Leptin receptor) down-regulates the quantity of AGRP (indirect).
  Evidence (PMID 27154742): Leptin binding inhibits the neuropeptide Y/agouti-related protein (NPY/AgRP) production and stimulates pro-opiomelanocortin (POMC) production